8-methyl-3-oxo-decanoyl-ACP (cpd11504) in ModelSEED biochemistry

formula C22H39N2O9PRS, charge -1, mass 539.0

Formed in:
- Malonyl-acyl-carrierprotein- + 6-methyl-octanoyl-ACP <=> CO2 + ACP + 8-methyl-3-oxo-decanoyl-ACP (rxn05367, EC 2.3.1.0)
Consumed in:
- NADPH + H+ + 8-methyl-3-oxo-decanoyl-ACP <=> NADP + 8-methyl-3-hydroxy-decanoyl-ACP (rxn05368, EC 1.1.1.0)